Organism: Homo sapiens

Receptors in cell-cell communication lists:
TGFBR 1/2/3: listed by Kirouac 2010

Ligand: transforming growth factor, beta 1 (TGFB1)